A drug

Properties:
* Formula: C31H41NO4
* Exact mass: 491.3036
* Mol weight: 491.66

Efficacy:
* Anti-inflammatory, Antineoplastic

The drug described above: Bardoxolone (USAN/INN)
KEGG drug D09584

Comment:
* synthetic triterpenoid

Cross-references:
* CAS: 218600-44-3
* PubChem: 124490324
* LigandBox: D09584
